Curated chemical-gene interactions, Comparative Toxicogenomics Database
Organism: Mus musculus

Interactions in context:
- SOA gene polymorphism affects the susceptibility to the compound (PMID 9402622)

Compound: denatonium (MeSH C043414)
